TUBA1B: pathway-derived functional interactions
Reactome functional interaction network. Organism: Homo sapiens.

TUBA1B is acted on by [expression control] E2F1.
TUBA1B is functionally linked, without direction, to [same complex, shared input] HDAC6, PTP4A1, PTP4A3, SIRT2, TBCB, TBCC, TBCD, TBCE, TUBB1, TUBB2A, TUBB2B, TUBB3, TUBB4A, TUBB4B, TUBB6.
TUBA1B is functionally linked, without direction, to [same complex] CCT2, CCT3, CCT4, CCT5, CCT6A, CCT7, CCT8, TCP1.